Tetrahydrofolate interconversion in Renibacterium salmoninarum (strain ATCC 33209 / DSM 20767 / JCM 11484 / NBRC 15589 / NCIMB 2235)

Class: One-carbon metabolism

Member: Formate--tetrahydrofolate ligase, gene fhs (RSal33209_1710), UniProt A9WMW3, EC 6.3.4.3
  (6S)-5,6,7,8-tetrahydrofolate + formate + ATP = (6R)-10-formyltetrahydrofolate + ADP + phosphate [RHEA:20221]
  Evidence for the pathway: by sequence model
Member: Bifunctional protein FolD, gene folD (RSal33209_0272), UniProt A9WM40, EC 1.5.1.5, 3.5.4.9
  (6R)-5,10-methylene-5,6,7,8-tetrahydrofolate + NADP(+) = (6R)-5,10-methenyltetrahydrofolate + NADPH [RHEA:22812]
  (6R)-5,10-methenyltetrahydrofolate + H2O = (6R)-10-formyltetrahydrofolate + H(+) [RHEA:23700]
  Function: Catalyzes the oxidation of 5,10-methylenetetrahydrofolate to 5,10-methenyltetrahydrofolate and then the hydrolysis of 5,10-methenyltetrahydrofolate to 10-formyltetrahydrofolate.
  Evidence for the pathway: by sequence model
